Organism: Homo sapiens
Specific function: Could play a role in taste reception. Could be necessary for the concentration and delivery of sapid molecules in the gustatory system. Can bind various ligands, with chemical structures ranging from lipids and retinoids to the macrocyclic antibiotic rifampicin and even to microbial siderophores. Exhibits an extremely wide ligand pocket.
Domains: Lipocalin (PF00061)

Associated metabolites:
Rifampicin

Gene Ontology:
Biological process: long-chain fatty acid transport; retina homeostasis; sensory perception of taste; response to stimulus; proteolysis
Cellular component: extracellular space; extracellular region
Molecular function: chloride ion binding; small molecule binding; zinc ion binding; cysteine-type endopeptidase inhibitor activity; receptor binding

References:
PMID 15489334, PMID 15164053, PMID 25946035, PMID 7679926, PMID 1400345, PMID 8500570, PMID 8112601, PMID 11287427, PMID 17869594, PMID 15489503

Protein: Lipocalin-1 (gene LCN1, UniProt P31025, HMDBP14183); also called Tear lipocalin, Tear prealbumin, von Ebner gland protein, Tlc, TP, VEG protein